Equation: sn-glycerol 3-phosphate + NADP(+) = dihydroxyacetone phosphate + NADPH + H(+)
Left side:
- sn-glycerol 3-phosphate [sn-glycerol 3-phosphate(2−)]: CHEBI:57597; formula C3H7O6P, charge -2; SMILES O=P([O-])([O-])OC[C@H](O)CO
- NADP(+) [NADP(3−)]: CHEBI:58349; formula C21H25N7O17P3, charge -3; SMILES NC(=O)c1ccc[n+]([C@@H]2O[C@H](COP(=O)([O-])OP(=O)([O-])OC[C@H]3O[C@@H](n4cnc5c(N)ncnc54)[C@H](OP(=O)([O-])[O-])[C@@H]3O)[C@@H](O)[C@H]2O)c1
Right side:
- dihydroxyacetone phosphate [glycerone phosphate(2−)]: CHEBI:57642; formula C3H5O6P, charge -2; SMILES O=C(CO)COP(=O)([O-])[O-]
- NADPH [NADPH(4−)]: CHEBI:57783; formula C21H26N7O17P3, charge -4; SMILES NC(=O)C1=CN([C@@H]2O[C@H](COP(=O)([O-])OP(=O)([O-])OC[C@H]3O[C@@H](n4cnc5c(N)ncnc54)[C@H](OP(=O)([O-])[O-])[C@@H]3O)[C@@H](O)[C@H]2O)C=CC1
- H(+) [hydron]: CHEBI:15378; formula H, charge 1; SMILES [H+]
Reaction SMILES (left to right): O=P([O-])([O-])OC[C@H](O)CO.NC(=O)C1=CC=C[N+]([C@@H]2O[C@H](COP(=O)([O-])OP(=O)([O-])OC[C@H]3O[C@@H](N4C=NC5=C4N=CN=C5N)[C@H](OP(=O)([O-])[O-])[C@@H]3O)[C@@H](O)[C@H]2O)=C1>>O=C(CO)COP(=O)([O-])[O-].NC(=O)C1=CN([C@@H]2O[C@H](COP(=O)([O-])OP(=O)([O-])OC[C@H]3O[C@@H](N4C=NC5=C4N=CN=C5N)[C@H](OP(=O)([O-])[O-])[C@@H]3O)[C@@H](O)[C@H]2O)C=CC1.[H+]
Status: approved, chemically balanced.
Specific form of: sn-glycerol 3-phosphate + A = dihydroxyacetone phosphate + AH2 (RHEA:68972)

Enzymes curated in Swiss-Prot (594 proteins, 586 organisms):
- Archaeoglobus fulgidus (strain ATCC 49558 / DSM 4304 / JCM 9628 / NBRC 100126 / VC-16): gpsA (O29390; physiological direction right-to-left; experimental; PMID:15557260)
- Escherichia coli (strain K12): gpsA (P0A6S7; physiological direction right-to-left; experimental; PMID:28326, PMID:355254)
- Acaryochloris marina (strain MBIC 11017): gpsA (B0C2F0; physiological direction right-to-left; by sequence model)
- Acholeplasma laidlawii (strain PG-8A): gpsA (A9NGK6; physiological direction right-to-left; by sequence model)
- Acidiphilium cryptum (strain JF-5): gpsA (A5FYL0; physiological direction right-to-left; by sequence model)
- Acidithiobacillus ferrooxidans (strain ATCC 23270 / DSM 14882 / CIP 104768 / NCIMB 8455) (Ferrobacillus ferrooxidans (strain ATCC 23270)): gpsA (B7J4Y4; physiological direction right-to-left; by sequence model)
- Acidithiobacillus ferrooxidans (strain ATCC 53993 / BNL-5-31) (Leptospirillum ferrooxidans (ATCC 53993)): gpsA (B5EKH1; physiological direction right-to-left; by sequence model)
- Acidobacterium capsulatum (strain ATCC 51196 / DSM 11244 / BCRC 80197 / JCM 7670 / NBRC 15755 / NCIMB 13165 / 161): gpsA (C1F6U2; physiological direction right-to-left; by sequence model)
- Acidovorax ebreus (strain TPSY) (Diaphorobacter sp. (strain TPSY)): gpsA (B9MEY8; physiological direction right-to-left; by sequence model)
- Acidovorax sp. (strain JS42): gpsA (A1WBI9; physiological direction right-to-left; by sequence model)
- Acinetobacter baumannii (strain AB0057): gpsA (B7I2M0; physiological direction right-to-left; by sequence model)
- Acinetobacter baumannii (strain AB307-0294): gpsA (B7GZW3; physiological direction right-to-left; by sequence model)
- Acinetobacter baumannii (strain ACICU): gpsA (B2HUU0; physiological direction right-to-left; by sequence model)
- Acinetobacter baumannii (strain ATCC 17978 / DSM 105126 / CIP 53.77 / LMG 1025 / NCDC KC755 / 5377): gpsA (A3M6Y6; physiological direction right-to-left; by sequence model)
- Acinetobacter baumannii (strain AYE): gpsA (B0V862; physiological direction right-to-left; by sequence model)
- Acinetobacter baumannii (strain SDF): gpsA (B0VKB4; physiological direction right-to-left; by sequence model)
- Acinetobacter baylyi (strain ATCC 33305 / BD413 / ADP1): gpsA (Q3V7H1; physiological direction right-to-left; by sequence model)
- Actinobacillus pleuropneumoniae serotype 3 (strain JL03): gpsA (B0BRA3; physiological direction right-to-left; by sequence model)
- Actinobacillus pleuropneumoniae serotype 5b (strain L20): gpsA (A3N2F8; physiological direction right-to-left; by sequence model)
- Actinobacillus pleuropneumoniae serotype 7 (strain AP76): gpsA (B3GYJ1; physiological direction right-to-left; by sequence model)
- Aeromonas hydrophila subsp. hydrophila (strain ATCC 7966 / DSM 30187 / BCRC 13018 / CCUG 14551 / JCM 1027 / KCTC 2358 / NCIMB 9240 / NCTC 8049): gpsA (A0KF08; physiological direction right-to-left; by sequence model)
- Aeromonas salmonicida (strain A449): gpsA (A4ST20; physiological direction right-to-left; by sequence model)
- Afipia carboxidovorans (strain ATCC 49405 / DSM 1227 / KCTC 32145 / OM5) (Oligotropha carboxidovorans): gpsA (B6JAF0; physiological direction right-to-left; by sequence model)
- Agathobacter rectalis (strain ATCC 33656 / DSM 3377 / JCM 17463 / KCTC 5835 / VPI 0990) (Eubacterium rectale): gpsA (C4ZD61; physiological direction right-to-left; by sequence model)
- Agrobacterium fabrum (strain C58 / ATCC 33970) (Agrobacterium tumefaciens (strain C58)): gpsA (Q8UC48; physiological direction right-to-left; by sequence model)
- Albidiferax ferrireducens (strain ATCC BAA-621 / DSM 15236 / T118) (Rhodoferax ferrireducens): gpsA (Q21YV6; physiological direction right-to-left; by sequence model)
- Alcanivorax borkumensis (strain ATCC 700651 / DSM 11573 / NCIMB 13689 / SK2): gpsA (Q0VPG2; physiological direction right-to-left; by sequence model)
- Aliivibrio fischeri (strain ATCC 700601 / ES114) (Vibrio fischeri): gpsA (Q5E2A3; physiological direction right-to-left; by sequence model)
- Alkalilimnicola ehrlichii (strain ATCC BAA-1101 / DSM 17681 / MLHE-1): gpsA (Q0A5H5; physiological direction right-to-left; by sequence model)
- Anaeromyxobacter dehalogenans (strain 2CP-C): gpsA (Q2IMY8; physiological direction right-to-left; by sequence model)
- Anaeromyxobacter dehalogenans (strain ATCC BAA-258 / DSM 21875 / 2CP-1): gpsA (B8JAX1; physiological direction right-to-left; by sequence model)
- Anaeromyxobacter sp. (strain K): gpsA (B4UB18; physiological direction right-to-left; by sequence model)
- Anaplasma marginale (strain St. Maries): gpsA (Q5PA02; physiological direction right-to-left; by sequence model)
- Anaplasma phagocytophilum (strain HZ): gpsA (Q2GLD0; physiological direction right-to-left; by sequence model)
- Aquifex aeolicus (strain VF5): gpsA (O67555; physiological direction right-to-left; by sequence model)
- Aromatoleum aromaticum (strain DSM 19018 / LMG 30748 / EbN1) (Azoarcus sp. (strain EbN1)): gpsA (Q5P7M9; physiological direction right-to-left; by sequence model)
- Aster yellows witches'-broom phytoplasma (strain AYWB): gpsA (Q2NIZ6; physiological direction right-to-left; by sequence model)
- Azorhizobium caulinodans (strain ATCC 43989 / DSM 5975 / JCM 20966 / LMG 6465 / NBRC 14845 / NCIMB 13405 / ORS 571): gpsA (A8IJ80; physiological direction right-to-left; by sequence model)
- Azotobacter vinelandii (strain DJ / ATCC BAA-1303): gpsA (C1DLY5; physiological direction right-to-left; by sequence model)
- Bacillus anthracis: gpsA (Q81SW8; physiological direction right-to-left; by sequence model)
- Bacillus anthracis (strain A0248): gpsA (C3P592; physiological direction right-to-left; by sequence model)
- Bacillus anthracis (strain CDC 684 / NRRL 3495): gpsA (C3L9F3; physiological direction right-to-left; by sequence model)
- Bacillus cereus (strain 03BB102): gpsA (C1EN02; physiological direction right-to-left; by sequence model)
- Bacillus cereus (strain AH187): gpsA (B7HL15; physiological direction right-to-left; by sequence model)
- Bacillus cereus (strain AH820): gpsA (B7JGZ0; physiological direction right-to-left; by sequence model)
- Bacillus cereus (strain ATCC 10987 / NRS 248): gpsA (P61737; physiological direction right-to-left; by sequence model)
- Bacillus cereus (strain ATCC 14579 / DSM 31 / CCUG 7414 / JCM 2152 / NBRC 15305 / NCIMB 9373 / NCTC 2599 / NRRL B-3711): gpsA (Q81FR4; physiological direction right-to-left; by sequence model)
- Bacillus cereus (strain B4264): gpsA (B7HHQ8; physiological direction right-to-left; by sequence model)
- Bacillus cereus (strain G9842): gpsA (B7IP83; physiological direction right-to-left; by sequence model)
- Bacillus cereus (strain Q1): gpsA (B9IVM7; physiological direction right-to-left; by sequence model)
- Bacillus cereus (strain ZK / E33L): gpsA (Q63DM7; physiological direction right-to-left; by sequence model)
- Bacillus cytotoxicus (strain DSM 22905 / CIP 110041 / 391-98 / NVH 391-98): gpsA (A7GN42; physiological direction right-to-left; by sequence model)
- Bacillus licheniformis (strain ATCC 14580 / DSM 13 / JCM 2505 / CCUG 7422 / NBRC 12200 / NCIMB 9375 / NCTC 10341 / NRRL NRS-1264 / Gibson 46): gpsA (Q65I16; physiological direction right-to-left; by sequence model)
- Bacillus mycoides (strain KBAB4) (Bacillus weihenstephanensis): gpsA (A9VMB4; physiological direction right-to-left; by sequence model)
- Bacillus pumilus (strain SAFR-032): gpsA (A8FEL7; physiological direction right-to-left; by sequence model)
- Bacillus subtilis (strain 168): gpsA (P46919; physiological direction right-to-left; curator inference; PMID:7592341)
- Bacillus thuringiensis (strain Al Hakam): gpsA (A0RBW0; physiological direction right-to-left; by sequence model)
- Bacillus thuringiensis subsp. konkukian (strain 97-27): gpsA (Q6HL50; physiological direction right-to-left; by sequence model)
- Bacillus velezensis (strain DSM 23117 / BGSC 10A6 / LMG 26770 / FZB42) (Bacillus amyloliquefaciens subsp. plantarum): gpsA (A7Z635; physiological direction right-to-left; by sequence model)
- Bartonella bacilliformis (strain ATCC 35685 / KC583 / Herrer 020/F12,63): gpsA (A1UTZ3; physiological direction right-to-left; by sequence model)
- Bartonella henselae (strain ATCC 49882 / DSM 28221 / CCUG 30454 / Houston 1) (Rochalimaea henselae): gpsA (Q6G518; physiological direction right-to-left; by sequence model)
- Bartonella quintana (strain Toulouse) (Rochalimaea quintana): gpsA (Q6G0U8; physiological direction right-to-left; by sequence model)
- Bartonella tribocorum (strain DSM 28219 / CCUG 45778 / CIP 105476 / IBS 506): gpsA (A9IM16; physiological direction right-to-left; by sequence model)
- Baumannia cicadellinicola subsp. Homalodisca coagulata: gpsA (Q1LTT0; physiological direction right-to-left; by sequence model)
- Beijerinckia indica subsp. indica (strain ATCC 9039 / DSM 1715 / NCIMB 8712): gpsA (B2ID14; physiological direction right-to-left; by sequence model)
- Bifidobacterium longum (strain DJO10A): gpsA (B3DTU0; physiological direction right-to-left; by sequence model)
- Bifidobacterium longum (strain NCC 2705): gpsA (Q8G7C3; physiological direction right-to-left; by sequence model)
- Bifidobacterium longum subsp. infantis (strain ATCC 15697 / DSM 20088 / JCM 1222 / NCTC 11817 / S12): gpsA (B7GU03; physiological direction right-to-left; by sequence model)
- Blochmanniella floridana: gpsA (Q7VRK7; physiological direction right-to-left; by sequence model)
- Blochmanniella pennsylvanica (strain BPEN): gpsA (Q491Y0; physiological direction right-to-left; by sequence model)
- Bordetella avium (strain 197N): gpsA (Q2L0B2; physiological direction right-to-left; by sequence model)
- Bordetella bronchiseptica (strain ATCC BAA-588 / NCTC 13252 / RB50) (Alcaligenes bronchisepticus): gpsA (Q7WQN6; physiological direction right-to-left; by sequence model)
- Bordetella parapertussis (strain 12822 / ATCC BAA-587 / NCTC 13253): gpsA (Q7W1R0; physiological direction right-to-left; by sequence model)
- Bordetella pertussis (strain Tohama I / ATCC BAA-589 / NCTC 13251): gpsA (Q7VS47; physiological direction right-to-left; by sequence model)
- Brachyspira hyodysenteriae (strain ATCC 49526 / WA1): gpsA (C0QYQ8; physiological direction right-to-left; by sequence model)
- Bradyrhizobium diazoefficiens (strain JCM 10833 / BCRC 13528 / IAM 13628 / NBRC 14792 / USDA 110): gpsA (Q89WW0; physiological direction right-to-left; by sequence model)
- Bradyrhizobium sp. (strain BTAi1 / ATCC BAA-1182): gpsA (A5E8T9; physiological direction right-to-left; by sequence model)
- Bradyrhizobium sp. (strain ORS 278): gpsA (A4YK34; physiological direction right-to-left; by sequence model)
- Brucella abortus (strain 2308): gpsA (Q2YLR3; physiological direction right-to-left; by sequence model)
- Brucella abortus (strain S19): gpsA (B2S844; physiological direction right-to-left; by sequence model)
- Brucella abortus biovar 1 (strain 9-941): gpsA (Q57B06; physiological direction right-to-left; by sequence model)
- Brucella canis (strain ATCC 23365 / NCTC 10854 / RM-666): gpsA (A9M8M4; physiological direction right-to-left; by sequence model)
- Brucella melitensis biotype 1 (strain ATCC 23456 / CCUG 17765 / NCTC 10094 / 16M): gpsA (P64186; physiological direction right-to-left; by sequence model)
- Brucella melitensis biotype 2 (strain ATCC 23457): gpsA (C0RFD3; physiological direction right-to-left; by sequence model)
- Brucella ovis (strain ATCC 25840 / 63/290 / NCTC 10512): gpsA (A5VSL7; physiological direction right-to-left; by sequence model)
- Brucella suis (strain ATCC 23445 / NCTC 10510): gpsA (B0CIE1; physiological direction right-to-left; by sequence model)
- Brucella suis biovar 1 (strain 1330): gpsA (P64187; physiological direction right-to-left; by sequence model)
- Burkholderia ambifaria (strain ATCC BAA-244 / DSM 16087 / CCUG 44356 / LMG 19182 / AMMD) (Burkholderia cepacia (strain AMMD)): gpsA (Q0BBK9; physiological direction right-to-left; by sequence model)
- Burkholderia ambifaria (strain MC40-6): gpsA (B1YNA2; physiological direction right-to-left; by sequence model)
- Burkholderia cenocepacia (strain ATCC BAA-245 / DSM 16553 / LMG 16656 / NCTC 13227 / J2315 / CF5610) (Burkholderia cepacia (strain J2315)): gpsA (B4EA68; physiological direction right-to-left; by sequence model)
- Burkholderia cenocepacia (strain HI2424): gpsA (A0KAS6; physiological direction right-to-left; by sequence model)
- Burkholderia lata (strain ATCC 17760 / DSM 23089 / LMG 22485 / NCIMB 9086 / R18194 / 383): gpsA (Q39CP0; physiological direction right-to-left; by sequence model)
- Burkholderia mallei (strain ATCC 23344): gpsA (Q62F47; physiological direction right-to-left; by sequence model)
- Burkholderia mallei (strain NCTC 10229): gpsA (A2S629; physiological direction right-to-left; by sequence model)
- Burkholderia mallei (strain NCTC 10247): gpsA (A3MQ27; physiological direction right-to-left; by sequence model)
- Burkholderia mallei (strain SAVP1): gpsA (A1UZX5; physiological direction right-to-left; by sequence model)
- Burkholderia multivorans (strain ATCC 17616 / 249): gpsA (A9AEK1; physiological direction right-to-left; by sequence model)
- Burkholderia orbicola (strain AU 1054): gpsA (Q1BTB5; physiological direction right-to-left; by sequence model)
- Burkholderia orbicola (strain MC0-3): gpsA (B1JZ57; physiological direction right-to-left; by sequence model)
- Burkholderia pseudomallei (strain 1106a): gpsA (A3NR13; physiological direction right-to-left; by sequence model)
- Burkholderia pseudomallei (strain 1710b): gpsA (Q3JWH3; physiological direction right-to-left; by sequence model)
- Burkholderia pseudomallei (strain K96243): gpsA (Q63XU3; physiological direction right-to-left; by sequence model)
- Burkholderia thailandensis (strain ATCC 700388 / DSM 13276 / CCUG 48851 / CIP 106301 / E264): gpsA (Q2T1H1; physiological direction right-to-left; by sequence model)
- Burkholderia vietnamiensis (strain G4 / LMG 22486) (Burkholderia cepacia (strain R1808)): gpsA (A4JI41; physiological direction right-to-left; by sequence model)
- Caldanaerobacter subterraneus subsp. tengcongensis (strain DSM 15242 / JCM 11007 / NBRC 100824 / MB4) (Thermoanaerobacter tengcongensis): gpsA (Q8R9J3; physiological direction right-to-left; by sequence model)
- Campylobacter jejuni (strain RM1221): gpsA (Q5HTR8; physiological direction right-to-left; by sequence model)
- Campylobacter jejuni subsp. doylei (strain ATCC BAA-1458 / RM4099 / 269.97): gpsA (A7H2I1; physiological direction right-to-left; by sequence model)
- Campylobacter jejuni subsp. jejuni serotype O:2 (strain ATCC 700819 / NCTC 11168): gpsA (Q9PN99; physiological direction right-to-left; by sequence model)
- Campylobacter jejuni subsp. jejuni serotype O:23/36 (strain 81-176): gpsA (A1W0I0; physiological direction right-to-left; by sequence model)
- Campylobacter jejuni subsp. jejuni serotype O:6 (strain 81116 / NCTC 11828): gpsA (A8FMQ2; physiological direction right-to-left; by sequence model)
- Campylobacter lari (strain RM2100 / D67 / ATCC BAA-1060): gpsA (B9KD88; physiological direction right-to-left; by sequence model)
- Carboxydothermus hydrogenoformans (strain ATCC BAA-161 / DSM 6008 / Z-2901): gpsA (Q3AAU8; physiological direction right-to-left; by sequence model)
- Caulobacter sp. (strain K31): gpsA (B0T285; physiological direction right-to-left; by sequence model)
- Caulobacter vibrioides (strain ATCC 19089 / CIP 103742 / CB 15) (Caulobacter crescentus): gpsA (P58141; physiological direction right-to-left; by sequence model)
- Cellvibrio japonicus (strain Ueda107) (Pseudomonas fluorescens subsp. cellulosa): gpsA (B3PHG2; physiological direction right-to-left; by sequence model)
- Cereibacter sphaeroides (strain ATCC 17023 / DSM 158 / JCM 6121 / CCUG 31486 / LMG 2827 / NBRC 12203 / NCIMB 8253 / ATH 2.4.1.) (Rhodobacter sphaeroides): gpsA (Q3J6D1; physiological direction right-to-left; by sequence model)
- Chelativorans sp. (strain BNC1): gpsA (Q11DE9; physiological direction right-to-left; by sequence model)
- Chlamydia abortus (strain DSM 27085 / S26/3) (Chlamydophila abortus): gpsA (Q5L4X5; physiological direction right-to-left; by sequence model)
- Chlamydia caviae (strain ATCC VR-813 / DSM 19441 / 03DC25 / GPIC) (Chlamydophila caviae): gpsA (Q821M8; physiological direction right-to-left; by sequence model)
- Chlamydia felis (strain Fe/C-56) (Chlamydophila felis): gpsA (Q256B4; physiological direction right-to-left; by sequence model)
- Chlamydia muridarum (strain MoPn / Nigg): gpsA (Q9PLL2; physiological direction right-to-left; by sequence model)
- Chlamydia pneumoniae (Chlamydophila pneumoniae): gpsA (Q9Z751; physiological direction right-to-left; by sequence model)
- Chlamydia trachomatis serovar A (strain ATCC VR-571B / DSM 19440 / HAR-13): gpsA (Q3KKY0; physiological direction right-to-left; by sequence model)
- Chlamydia trachomatis serovar D (strain ATCC VR-885 / DSM 19411 / UW-3/Cx): gpsA (O84719; physiological direction right-to-left; by sequence model)
- Chlamydia trachomatis serovar L2 (strain ATCC VR-902B / DSM 19102 / 434/Bu): gpsA (B0B8U0; physiological direction right-to-left; by sequence model)
- Chlamydia trachomatis serovar L2b (strain UCH-1/proctitis): gpsA (B0BAG9; physiological direction right-to-left; by sequence model)
- Chlorobaculum tepidum (strain ATCC 49652 / DSM 12025 / NBRC 103806 / TLS) (Chlorobium tepidum): gpsA (Q8KG76; physiological direction right-to-left; by sequence model)
- Chlorobium chlorochromatii (strain CaD3): gpsA (Q3AP01; physiological direction right-to-left; by sequence model)
- Chlorobium limicola (strain DSM 245 / NBRC 103803 / 6330): gpsA (B3EI28; physiological direction right-to-left; by sequence model)
- Chlorobium luteolum (strain DSM 273 / BCRC 81028 / 2530) (Pelodictyon luteolum): gpsA (Q3B182; physiological direction right-to-left; by sequence model)
- Chlorobium phaeobacteroides (strain BS1): gpsA (B3EPU7; physiological direction right-to-left; by sequence model)
- Chlorobium phaeobacteroides (strain DSM 266 / SMG 266 / 2430): gpsA (A1BJJ1; physiological direction right-to-left; by sequence model)
- Chromobacterium violaceum (strain ATCC 12472 / DSM 30191 / JCM 1249 / CCUG 213 / NBRC 12614 / NCIMB 9131 / NCTC 9757 / MK): gpsA (Q7NYZ3; physiological direction right-to-left; by sequence model)
- Chromohalobacter israelensis (strain ATCC BAA-138 / DSM 3043 / CIP 106854 / NCIMB 13768 / 1H11) (Chromohalobacter salexigens): gpsA (Q1QUM1; physiological direction right-to-left; by sequence model)
- Citrifermentans bemidjiense (strain ATCC BAA-1014 / DSM 16622 / JCM 12645 / Bem) (Geobacter bemidjiensis): gpsA (B5E7Q3; physiological direction right-to-left; by sequence model)
- Citrobacter koseri (strain ATCC BAA-895 / CDC 4225-83 / SGSC4696): gpsA (A8ARJ5; physiological direction right-to-left; by sequence model)
- Clostridium acetobutylicum (strain ATCC 824 / DSM 792 / JCM 1419 / IAM 19013 / LMG 5710 / NBRC 13948 / NRRL B-527 / VKM B-1787 / 2291 / W): gpsA (Q97ID6; physiological direction right-to-left; by sequence model)
- Clostridium beijerinckii (strain ATCC 51743 / NCIMB 8052) (Clostridium acetobutylicum): gpsA (A6LSI7; physiological direction right-to-left; by sequence model)
- Clostridium botulinum (strain Alaska E43 / Type E3): gpsA (B2V3Z2; physiological direction right-to-left; by sequence model)
- Clostridium botulinum (strain Eklund 17B / Type B): gpsA (B2THR0; physiological direction right-to-left; by sequence model)
- Clostridium perfringens (strain 13 / Type A): gpsA (Q8XJK2; physiological direction right-to-left; by sequence model)
- Clostridium perfringens (strain ATCC 13124 / DSM 756 / JCM 1290 / NCIMB 6125 / NCTC 8237 / Type A): gpsA (Q0TPK0; physiological direction right-to-left; by sequence model)
- Clostridium perfringens (strain SM101 / Type A): gpsA (Q0SS67; physiological direction right-to-left; by sequence model)
- Clostridium tetani (strain Massachusetts / E88): gpsA (Q895X7; physiological direction right-to-left; by sequence model)
- Colwellia psychrerythraea (strain 34H / ATCC BAA-681) (Vibrio psychroerythus): gpsA (Q47VY6; physiological direction right-to-left; by sequence model)
- Corynebacterium aurimucosum (strain ATCC 700975 / DSM 44827 / CIP 107346 / CN-1) (Corynebacterium nigricans): gpsA (C3PFZ8; physiological direction right-to-left; by sequence model)
- Corynebacterium diphtheriae (strain ATCC 700971 / NCTC 13129 / Biotype gravis): gpsA (P61738; physiological direction right-to-left; by sequence model)
- Corynebacterium efficiens (strain DSM 44549 / YS-314 / AJ 12310 / JCM 11189 / NBRC 100395): gpsA (Q8FPR0; physiological direction right-to-left; by sequence model)
- Corynebacterium glutamicum (strain ATCC 13032 / DSM 20300 / JCM 1318 / BCRC 11384 / CCUG 27702 / LMG 3730 / NBRC 12168 / NCIMB 10025 / NRRL B-2784 / 534): gpsA (Q8NQV3; physiological direction right-to-left; by sequence model)
- Corynebacterium glutamicum (strain R): gpsA (A4QDT3; physiological direction right-to-left; by sequence model)
- Corynebacterium jeikeium (strain K411): gpsA (Q4JUX5; physiological direction right-to-left; by sequence model)
- Corynebacterium kroppenstedtii (strain DSM 44385 / JCM 11950 / CIP 105744 / CCUG 35717): gpsA (C4LJE8; physiological direction right-to-left; by sequence model)
- Corynebacterium urealyticum (strain ATCC 43042 / DSM 7109): gpsA (B1VG48; physiological direction right-to-left; by sequence model)
- Coxiella burnetii (strain CbuG_Q212) (Coxiella burnetii (strain Q212)): gpsA (B6IYY5; physiological direction right-to-left; by sequence model)
- Coxiella burnetii (strain CbuK_Q154) (Coxiella burnetii (strain Q154)): gpsA (B6J4L3; physiological direction right-to-left; by sequence model)
- Coxiella burnetii (strain Dugway 5J108-111): gpsA (A9KF85; physiological direction right-to-left; by sequence model)
- Coxiella burnetii (strain RSA 331 / Henzerling II): gpsA (A9N956; physiological direction right-to-left; by sequence model)
- Coxiella burnetii (strain RSA 493 / Nine Mile phase I): gpsA (Q83BJ0; physiological direction right-to-left; by sequence model)
- Cronobacter sakazakii (strain ATCC BAA-894) (Enterobacter sakazakii): gpsA (A7MQ75; physiological direction right-to-left; by sequence model)
- Cupriavidus metallidurans (strain ATCC 43123 / DSM 2839 / NBRC 102507 / CH34) (Ralstonia metallidurans): gpsA (Q1LRT5; physiological direction right-to-left; by sequence model)
- Cupriavidus necator (strain ATCC 17699 / DSM 428 / KCTC 22496 / NCIMB 10442 / H16 / Stanier 337) (Ralstonia eutropha): gpsA (Q0KET4; physiological direction right-to-left; by sequence model)
- Cupriavidus pinatubonensis (strain JMP 134 / LMG 1197) (Cupriavidus necator (strain JMP 134)): gpsA (Q476J3; physiological direction right-to-left; by sequence model)
- Cupriavidus taiwanensis (strain DSM 17343 / BCRC 17206 / CCUG 44338 / CIP 107171 / LMG 19424 / R1) (Ralstonia taiwanensis (strain LMG 19424)): gpsA (B2AGQ1; physiological direction right-to-left; by sequence model)
- Dechloromonas aromatica (strain RCB): gpsA (Q47IF9; physiological direction right-to-left; by sequence model)
- Dehalococcoides mccartyi (strain ATCC BAA-2100 / JCM 16839 / KCTC 5957 / BAV1): gpsA (A5FPU2; physiological direction right-to-left; by sequence model)
- Dehalococcoides mccartyi (strain ATCC BAA-2266 / KCTC 15142 / 195) (Dehalococcoides ethenogenes (strain 195)): gpsA (Q3Z6P3; physiological direction right-to-left; by sequence model)
- Dehalococcoides mccartyi (strain CBDB1): gpsA (Q3ZYV3; physiological direction right-to-left; by sequence model)
- Deinococcus geothermalis (strain DSM 11300 / CIP 105573 / AG-3a): gpsA (Q1IWP7; physiological direction right-to-left; by sequence model)
- Deinococcus radiodurans (strain ATCC 13939 / DSM 20539 / JCM 16871 / CCUG 27074 / LMG 4051 / NBRC 15346 / NCIMB 9279 / VKM B-1422 / R1): gpsA (Q9RR76; physiological direction right-to-left; by sequence model)
- Delftia acidovorans (strain DSM 14801 / SPH-1): gpsA (A9BUZ7; physiological direction right-to-left; by sequence model)
- Desulfitobacterium hafniense (strain Y51): gpsA (Q24VA4; physiological direction right-to-left; by sequence model)
- Desulforamulus reducens (strain ATCC BAA-1160 / DSM 100696 / MI-1) (Desulfotomaculum reducens): gpsA (A4J3P3; physiological direction right-to-left; by sequence model)
- Desulfotalea psychrophila (strain LSv54 / DSM 12343): gpsA (Q6AQJ3; physiological direction right-to-left; by sequence model)
- Desulfovibrio desulfuricans (strain ATCC 27774 / DSM 6949 / MB): gpsA (B8J2B6; physiological direction right-to-left; by sequence model)
- Dictyoglomus thermophilum (strain ATCC 35947 / DSM 3960 / H-6-12): gpsA (B5YEC5; physiological direction right-to-left; by sequence model)
- Ectopseudomonas mendocina (strain ymp) (Pseudomonas mendocina): gpsA (A4XV57; physiological direction right-to-left; by sequence model)
- Edwardsiella ictaluri (strain 93-146): gpsA (C5BC33; physiological direction right-to-left; by sequence model)
- Ehrlichia canis (strain Jake): gpsA (Q3YRF6; physiological direction right-to-left; by sequence model)
- Ehrlichia chaffeensis (strain ATCC CRL-10679 / Arkansas): gpsA (Q2GHC3; physiological direction right-to-left; by sequence model)
- Ehrlichia ruminantium (Cowdria ruminantium): gpsA (Q93FR9; physiological direction right-to-left; by sequence model)
- Ehrlichia ruminantium (strain Gardel): gpsA (Q5FG15; physiological direction right-to-left; by sequence model)
- Ehrlichia ruminantium (strain Welgevonden): gpsA (Q5HAM0; physiological direction right-to-left; by sequence model)
- Ehrlichia sennetsu (strain ATCC VR-367 / Miyayama) (Neorickettsia sennetsu): gpsA (Q2GEH4; physiological direction right-to-left; by sequence model)
- Enterobacter sp. (strain 638): gpsA (A4W537; physiological direction right-to-left; by sequence model)
- Enterococcus faecalis (strain ATCC 700802 / V583): gpsA (Q834C1; physiological direction right-to-left; by sequence model)
- Erwinia tasmaniensis (strain DSM 17950 / CFBP 7177 / CIP 109463 / NCPPB 4357 / Et1/99): gpsA (B2VL53; physiological direction right-to-left; by sequence model)
- Erythrobacter litoralis (strain HTCC2594): gpsA (Q2N8R6; physiological direction right-to-left; by sequence model)
- Escherichia coli (strain 55989 / EAEC): gpsA (B7L734; physiological direction right-to-left; by sequence model)
- Escherichia coli (strain ATCC 8739 / DSM 1576 / NBRC 3972 / NCIMB 8545 / WDCM 00012 / Crooks): gpsA (B1IZI2; physiological direction right-to-left; by sequence model)
- Escherichia coli (strain K12 / DH10B): gpsA (B1X942; physiological direction right-to-left; by sequence model)
- Escherichia coli (strain K12 / MC4100 / BW2952): gpsA (C4ZXK0; physiological direction right-to-left; by sequence model)

Enzyme classification: EC 1.1.1.94, glycerol-3-phosphate dehydrogenase [NAD(P)(+)]
Gene Ontology function: GO:0141153 glycerol-3-phosphate dehydrogenase (NADP+) activity
Cross-references: EcoCyc GLYC3PDEHYDROGBIOSYN-RXN; MetaCyc GLYC3PDEHYDROGBIOSYN-RXN; KEGG R00844
Rhea entry RHEA:11096. (part 1 of 3)
